CCL21
Organism: Homo sapiens
Protein name: C-C motif chemokine 21

Receptors in cell-cell communication lists:
1. CCR7 (C-C chemokine receptor type 7): listed by Baccin 2019 (via LIANA), CellCall (via LIANA), CellChatDB (via LIANA), CellChatDB v2, CellPhoneDB (via LIANA), CellPhoneDB v5, CellTalkDB, Cellinker (via LIANA), ConnectomeDB2025, Guide to Pharmacology (via LIANA), ICELLNET (via LIANA), ICELLNET v2, Kirouac 2010 (via LIANA), LIANA consensus, LRdb, NicheNet v1, NicheNet v2, OmniPath ligrecextra, Pavlicev 2017, Qiao 2014, Ramilowski 2015, connectomeDB2020, iTALK; CCL signalling; secreted signaling; KEGG: hsa04060; Signaling by Chemokines; ligand-receptor; Chemokine: CC; secreted ligand; literature supported; stimulation; cytokine; PMID 24218476, 22633458, 10699158, 11970971, 9507024, 9585422, 22221265, 10488147, 16713569
2. ACKR4 (Atypical chemokine receptor 4): listed by CellChatDB (via LIANA), CellChatDB v2, CellPhoneDB (via LIANA), CellPhoneDB v5, CellTalkDB, Cellinker (via LIANA), ConnectomeDB2025, Guide to Pharmacology (via LIANA), ICELLNET (via LIANA), ICELLNET v2, LIANA consensus, LRdb, NicheNet v1, NicheNet v2, OmniPath ligrecextra, Pavlicev 2017, Ramilowski 2015, connectomeDB2020, iTALK; CCL signalling; secreted signaling; KEGG: hsa04060; Signaling by Chemokines; ligand-receptor; Chemokine: CC; secreted ligand; literature supported; stimulation; cytokine; PMID 24218476, 22633458, 23341447, 10706668, 32480426, 16713569
3. CXCR3 (C-X-C chemokine receptor type 3): listed by Baccin 2019 (via LIANA), CellCall (via LIANA), CellTalkDB, Cellinker (via LIANA), ConnectomeDB2025, LIANA consensus, NicheNet v1, NicheNet v2, OmniPath ligrecextra, Pavlicev 2017, Ramilowski 2015, connectomeDB2020, iTALK; secreted ligand; inferred from the human pair; literature supported; stimulation; cytokine; PMID 11907075, 10556837, 11225989, 9653165, 26888559
4. ACKR2 (Atypical chemokine receptor 2): listed by CellTalkDB, LIANA consensus, LRdb, NicheNet v1, NicheNet v2, OmniPath ligrecextra, Ramilowski 2015, connectomeDB2020, iTALK; secreted ligand; literature supported; predicted; stimulation; cytokine; PMID 10706668, 16713569
5. CCR10 (C-C chemokine receptor type 10): listed by CellCall (via LIANA), ConnectomeDB2025, LIANA consensus, NicheNet v1, Qiao 2014, connectomeDB2020; secreted ligand; predicted; PMID 10706668
6. ADRA2A (Alpha-2A adrenergic receptor): listed by CellTalkDB, LIANA consensus, LRdb, NicheNet v1, OmniPath ligrecextra; predicted; PMID 32196115
7. GRM7 (Metabotropic glutamate receptor 7): listed by CellTalkDB, LIANA consensus, LRdb, NicheNet v1, OmniPath ligrecextra; predicted; PMID 32196115
8. MTNR1A (Melatonin receptor type 1A): listed by CellTalkDB, LIANA consensus, LRdb, NicheNet v1, OmniPath ligrecextra; predicted; PMID 32196115
9. ACKR3 (Atypical chemokine receptor 3): listed by NicheNet v1; predicted
10. ADORA1 (Adenosine receptor A1): listed by NicheNet v1; predicted
11. ADORA3 (Adenosine receptor A3): listed by NicheNet v1; predicted
12. ADRA2B (Alpha-2B adrenergic receptor): listed by NicheNet v1; predicted
13. ADRA2C (Alpha-2C adrenergic receptor): listed by NicheNet v1; predicted
14. AGTR2 (Type-2 angiotensin II receptor): listed by NicheNet v1; predicted
15. APLNR (Apelin receptor): listed by NicheNet v1; predicted
16. BDKRB1 (B1 bradykinin receptor): listed by NicheNet v1; predicted
17. BDKRB2 (B2 bradykinin receptor): listed by NicheNet v1; predicted
18. C3AR1 (C3a anaphylatoxin chemotactic receptor): listed by NicheNet v1; predicted
19. C5AR1 (C5a anaphylatoxin chemotactic receptor 1): listed by NicheNet v1; predicted
20. CASR (Extracellular calcium-sensing receptor): listed by NicheNet v1; predicted
21. CCBP2: listed by Qiao 2014
22. CCR1 (C-C chemokine receptor type 1): listed by NicheNet v1; predicted
23. CCR2 (C-C chemokine receptor type 2): listed by NicheNet v1; predicted
24. CCR3 (C-C chemokine receptor type 3): listed by NicheNet v1; predicted
25. CCR4 (C-C chemokine receptor type 4): listed by NicheNet v1; predicted
26. CCR5 (C-C chemokine receptor type 5): listed by NicheNet v1; predicted
27. CCR6 (C-C chemokine receptor type 6): listed by NicheNet v1; predicted
28. CCR8 (C-C chemokine receptor type 8): listed by NicheNet v1; predicted
29. CCR9 (C-C chemokine receptor type 9): listed by NicheNet v1; predicted
30. CCRL1: listed by Qiao 2014
31. CHRM2 (Muscarinic acetylcholine receptor M2): listed by NicheNet v1; predicted
32. CHRM4 (Muscarinic acetylcholine receptor M4): listed by NicheNet v1; predicted
33. CNR1 (Cannabinoid receptor 1): listed by NicheNet v1; predicted
34. CNR2 (Cannabinoid receptor 2): listed by NicheNet v1; predicted
35. CXCR1 (C-X-C chemokine receptor type 1): listed by NicheNet v1; predicted
36. CXCR2 (C-X-C chemokine receptor type 2): listed by NicheNet v1; predicted
37. CXCR4 (C-X-C chemokine receptor type 4): listed by NicheNet v1; predicted
38. CXCR5 (C-X-C chemokine receptor type 5): listed by NicheNet v1; predicted
39. CXCR6 (C-X-C chemokine receptor type 6): listed by NicheNet v1; predicted
40. DRD2 (Dopamine receptor D2): listed by NicheNet v1; predicted
41. DRD3 (Dopamine receptor D3): listed by NicheNet v1; predicted
42. DRD4 (Dopamine receptor D4): listed by NicheNet v1; predicted
43. FPR1 (N-formyl peptide receptor 1): listed by NicheNet v1; predicted
44. FPR2 (N-formyl peptide receptor 2): listed by NicheNet v1; predicted
45. GABBR1 (Gamma-aminobutyric acid type B receptor subunit 1): listed by NicheNet v1; predicted
46. GABBR2 (Gamma-aminobutyric acid type B receptor subunit 2): listed by NicheNet v1; predicted
47. GALR1 (Galanin receptor type 1): listed by NicheNet v1; predicted
48. GALR2 (Galanin receptor type 2): listed by NicheNet v1; predicted
49. GALR3 (Galanin receptor type 3): listed by NicheNet v1; predicted
50. GPER1 (G protein-coupled estrogen receptor 1): listed by NicheNet v1; predicted
51. GPR17 (Uracil nucleotide/cysteinyl leukotriene receptor): listed by NicheNet v1; predicted
52. GPR18 (N-arachidonyl glycine receptor): listed by NicheNet v1; predicted
53. GPR55 (G protein-coupled receptor 55): listed by NicheNet v1; predicted
54. GRM2 (Metabotropic glutamate receptor 2): listed by NicheNet v1; predicted
55. GRM3 (Metabotropic glutamate receptor 3): listed by NicheNet v1; predicted
56. GRM4 (Metabotropic glutamate receptor 4): listed by NicheNet v1; predicted
57. GRM6 (Metabotropic glutamate receptor 6): listed by NicheNet v1; predicted
58. GRM8 (Metabotropic glutamate receptor 8): listed by NicheNet v1; predicted
59. HCAR1 (Hydroxycarboxylic acid receptor 1): listed by NicheNet v1; predicted
60. HCAR2 (Hydroxycarboxylic acid receptor 2): listed by NicheNet v1; predicted
61. HCAR3 (Hydroxycarboxylic acid receptor 3): listed by NicheNet v1; predicted
62. HRH3 (Histamine H3 receptor): listed by NicheNet v1; predicted
63. HRH4 (Histamine H4 receptor): listed by NicheNet v1; predicted
64. HTR1A (5-hydroxytryptamine receptor 1A): listed by NicheNet v1; predicted
65. HTR1B (5-hydroxytryptamine receptor 1B): listed by NicheNet v1; predicted
66. HTR1D (5-hydroxytryptamine receptor 1D): listed by NicheNet v1; predicted
67. HTR1F (5-hydroxytryptamine receptor 1F): listed by NicheNet v1; predicted
68. HTR5A (5-hydroxytryptamine receptor 5A): listed by NicheNet v1; predicted
69. LPAR1 (Lysophosphatidic acid receptor 1): listed by NicheNet v1; predicted
70. LPAR2 (Lysophosphatidic acid receptor 2): listed by NicheNet v1; predicted
71. LPAR3 (Lysophosphatidic acid receptor 3): listed by NicheNet v1; predicted
72. LPAR5 (Lysophosphatidic acid receptor 5): listed by NicheNet v1; predicted
73. MCHR1 (Melanin-concentrating hormone receptor 1): listed by NicheNet v1; predicted
74. MTNR1B (Melatonin receptor type 1B): listed by NicheNet v1; predicted
75. NMUR1 (Neuromedin-U receptor 1): listed by NicheNet v1; predicted
76. NMUR2 (Neuromedin-U receptor 2): listed by NicheNet v1; predicted
77. NPBWR1 (Neuropeptides B/W receptor type 1): listed by NicheNet v1; predicted
78. NPY1R (Neuropeptide Y receptor type 1): listed by NicheNet v1; predicted
79. NPY2R (Neuropeptide Y receptor type 2): listed by NicheNet v1; predicted
80. NPY4R (Neuropeptide Y receptor type 4): listed by NicheNet v1; predicted
81. NPY5R (Neuropeptide Y receptor type 5): listed by NicheNet v1; predicted
82. OPRD1 (Delta-type opioid receptor): listed by NicheNet v1; predicted
83. OPRK1 (Kappa-type opioid receptor): listed by NicheNet v1; predicted
84. OPRL1 (Nociceptin receptor): listed by NicheNet v1; predicted
85. OPRM1 (Mu-type opioid receptor): listed by NicheNet v1; predicted
86. OXGR1 (2-oxoglutarate receptor 1): listed by NicheNet v1; predicted
87. P2RY12 (P2Y purinoceptor 12): listed by NicheNet v1; predicted
88. P2RY13 (P2Y purinoceptor 13): listed by NicheNet v1; predicted
89. P2RY14 (P2Y purinoceptor 14): listed by NicheNet v1; predicted
90. P2RY4 (P2Y purinoceptor 4): listed by NicheNet v1; predicted
91. PTGDR2 (Prostaglandin D2 receptor 2): listed by NicheNet v1; predicted
92. PTGER3 (Prostaglandin E2 receptor EP3 subtype): listed by NicheNet v1; predicted
93. RXFP3 (Relaxin-3 receptor 1): listed by NicheNet v1; predicted
94. RXFP4 (Relaxin-3 receptor 2): listed by NicheNet v1; predicted
95. S1PR1 (Sphingosine 1-phosphate receptor 1): listed by NicheNet v1; predicted
96. S1PR2 (Sphingosine 1-phosphate receptor 2): listed by NicheNet v1; predicted
97. S1PR3 (Sphingosine 1-phosphate receptor 3): listed by NicheNet v1; predicted
98. S1PR4 (Sphingosine 1-phosphate receptor 4): listed by NicheNet v1; predicted
99. S1PR5 (Sphingosine 1-phosphate receptor 5): listed by NicheNet v1; predicted
100. SSTR1 (Somatostatin receptor type 1): listed by NicheNet v1; predicted
101. SSTR2 (Somatostatin receptor type 2): listed by NicheNet v1; predicted
102. SSTR3 (Somatostatin receptor type 3): listed by NicheNet v1; predicted
103. SSTR4 (Somatostatin receptor type 4): listed by NicheNet v1; predicted
104. SSTR5 (Somatostatin receptor type 5): listed by NicheNet v1; predicted
105. SUCNR1 (Succinate receptor 1): listed by NicheNet v1; predicted
106. TAS2R1 (Taste receptor type 2 member 1): listed by NicheNet v1; predicted
107. TAS2R10 (Taste receptor type 2 member 10): listed by NicheNet v1; predicted
108. TAS2R13 (Taste receptor type 2 member 13): listed by NicheNet v1; predicted
109. TAS2R14 (Taste receptor type 2 member 14): listed by NicheNet v1; predicted
110. TAS2R16 (Taste receptor type 2 member 16): listed by NicheNet v1; predicted
111. TAS2R3 (Taste receptor type 2 member 3): listed by NicheNet v1; predicted
112. TAS2R31 (Taste receptor type 2 member 31): listed by NicheNet v1; predicted
113. TAS2R38 (Taste receptor type 2 member 38): listed by NicheNet v1; predicted
114. TAS2R39 (Taste receptor type 2 member 39): listed by NicheNet v1; predicted
115. TAS2R4 (Taste receptor type 2 member 4): listed by NicheNet v1; predicted
116. TAS2R40 (Taste receptor type 2 member 40): listed by NicheNet v1; predicted
117. TAS2R41 (Taste receptor type 2 member 41): listed by NicheNet v1; predicted
118. TAS2R46 (Taste receptor type 2 member 46): listed by NicheNet v1; predicted
119. TAS2R60 (Taste receptor type 2 member 60): listed by NicheNet v1; predicted
120. TAS2R7 (Taste receptor type 2 member 7): listed by NicheNet v1; predicted
121. VCAN (Versican core protein): listed by Cellinker (via LIANA)